Possible Homo sapiens genes, matched automatically to the figure's text: GLUL, EDA, MALL, MAL, ME1, ME2, ADO, CA1, CS, CIT

Caption: Histidine synthesis starts from ribose-5-phosphate (R5P) from Pentose Phosphate Pathway, and consists of 10 reaction steps. Not all reactions of core network are shown. Orange reactions form the linear pathways for histidine as defined in databases. Metabolites colored with green are core metabolites, whereas orange and purple metabolites are non-core. The non-core metabolites along the linear pathway for histidine synthesis are balanced by the purple reactions.
Paper: redGEM: Systematic reduction and analysis of genome-scale metabolic reconstructions for development of consistent core metabolic models. Meric Ataman, et al. PLoS Comput Biol. 2017 Jul;13(7):e1005444. PMC5519011, Fig 3
Pathway figure: redGEM: Systematic reduction and analysis of genome-scale metabolic reconstructions for development of consistent core metabolic models
